Arginine and proline metabolism in Yarrowia lipolytica CLIB122
Subsystem of OptFlux repository model iYali4, a genome-scale metabolic model of Yarrowia lipolytica CLIB122. It holds 28 reactions and 27 genes.

1. Aminobutyraldehyde dehydrogenase, EC 1.2.1.3
   H2O_H2O + NAD_C21H27N7O14P2 + 4-aminobutanal_C4H9NO -> 2 H+_p+1 + NADH_C21H29N7O14P2 + gamma-aminobutyrate_C4H9NO2  (mitochondrion)
   Genes: YALI0C03025g or YALI0D07942g or YALI0E00264g or YALI0F04444g

2. L-1-pyrroline-3-hydroxy-5-carboxylate dehydrogenase, EC 1.5.1.12
   2 H2O_H2O + NAD_C21H27N7O14P2 + 1-pyrroline-3-hydroxy-5-carboxylic acid_C5H6NO3 <-> H+_p+1 + NADH_C21H29N7O14P2 + erythro-4-hydroxy-L-glutamic acid_C5H9NO5  (mitochondrion)
   Genes: YALI0B09647g

3. L-4-hydroxyglutamate semialdehyde dehydrogenase, EC 1.5.1.12
   H2O_H2O + NAD_C21H27N7O14P2 + L-4-hydroxyglutamic semialdehyde_C5H9NO4 <-> 2 H+_p+1 + NADH_C21H29N7O14P2 + erythro-4-hydroxy-L-glutamic acid_C5H9NO5  (mitochondrion)
   Genes: YALI0B09647g

4. N-acetyl-g-glutamyl-phosphate reductase, EC 1.2.1.38
   H+_p+1 + NADPH_C21H30N7O17P3 + N-acetyl-L-gamma-glutamyl phosphate_C7H12NO8P -> phosphate_H3O4P + NADP(+)_C21H28N7O17P3 + 2-acetamido-5-oxopentanoate_C7H10NO4  (mitochondrion)
   Genes: YALI0B17666g

5. acteylornithine transaminase, EC 2.6.1.11
   L-glutamate_C5H9NO4 + 2-acetamido-5-oxopentanoate_C7H10NO4 -> 2-oxoglutarate_C5H6O5 + N(2)-acetyl-L-ornithine_C7H14N2O3  (mitochondrion)
   Genes: YALI0D22847g

6. L-erythro-4-hydroxyglutamate:2-oxoglutarate aminotransferase, EC 2.6.1.23
   2-oxoglutarate_C5H6O5 + erythro-4-hydroxy-L-glutamic acid_C5H9NO5 -> L-glutamate_C5H9NO4 + 4-hydroxy-2-oxoglutarate_C5H4O6  (mitochondrion)
   Genes: YALI0B02178g or YALI0F29337g

7. N-acteylglutamate synthase, EC 2.3.1.1
   L-glutamate_C5H9NO4 + acetyl-CoA_C23H38N7O17P3S -> H+_p+1 + coenzyme A_C21H36N7O16P3S + N-acetyl-L-glutamate_C7H11NO5  (mitochondrion)
   Genes: YALI0B16390g or YALI0E13057g

8. acetylglutamate kinase, EC 2.7.2.8
   ATP_C10H16N5O13P3 + N-acetyl-L-glutamate_C7H11NO5 -> ADP_C10H15N5O10P2 + N-acetyl-L-gamma-glutamyl phosphate_C7H12NO8P  (mitochondrion)
   Genes: YALI0B17666g

9. ornithine transacetylase, EC 2.3.1.35
   L-glutamate_C5H9NO4 + N(2)-acetyl-L-ornithine_C7H14N2O3 -> N-acetyl-L-glutamate_C7H11NO5 + ornithine_C5H13N2O2  (mitochondrion)
   Genes: YALI0E13057g

10. L-erythro-4-hydroxyglutamate:2-oxoglutarate aminotransferase, EC 2.6.1.23
   2-oxoglutarate_C5H6O5 + erythro-4-hydroxy-L-glutamic acid_C5H9NO5 -> L-glutamate_C5H9NO4 + 4-hydroxy-2-oxoglutarate_C5H4O6  (cytoplasm)
   Genes: YALI0B02178g or YALI0F29337g

11. glutamate 5-kinase, EC 2.7.2.11
   L-glutamate_C5H9NO4 + ATP_C10H16N5O13P3 -> ADP_C10H15N5O10P2 + L-gamma-glutamyl phosphate_C5H8NO7P  (cytoplasm)
   Genes: YALI0A19206g

12. glutamate-5-semialdehyde dehydrogenase, EC 1.2.1.41
   H+_p+1 + NADPH_C21H30N7O17P3 + L-gamma-glutamyl phosphate_C5H8NO7P -> phosphate_H3O4P + NADP(+)_C21H28N7O17P3 + L-glutamic 5-semialdehyde_C5H9NO3  (cytoplasm)
   Genes: YALI0E30481g

13. L-glutamate 5-semialdehyde dehydratase
   L-glutamic 5-semialdehyde_C5H9NO3 <-> H+_p+1 + H2O_H2O + 1-pyrroline-5-carboxylate_C5H6NO2  (cytoplasm)

14. allophanate hydrolase, EC 3.5.1.54
   3 H+_p+1 + H2O_H2O + urea-1-carboxylic acid_C2H3N2O3 -> 2 ammonium_H3N + 2 carbon dioxide_CO2  (cytoplasm)
   Genes: YALI0B14619g or YALI0E07271g or YALI0E35156g

15. argininosuccinate synthase, EC 6.3.4.5
   ATP_C10H16N5O13P3 + L-aspartate_C4H7NO4 + L-citrulline_C6H13N3O3 <-> H+_p+1 + AMP_C10H14N5O7P + diphosphate_H4O7P2 + (N(omega)-L-arginino)succinic acid_C10H18N4O6  (cytoplasm)
   Genes: YALIUNK2

16. L-hydroxyproline reductase (NADP), EC 1.5.1.2
   2 H+_p+1 + NADPH_C21H30N7O17P3 + 1-pyrroline-3-hydroxy-5-carboxylic acid_C5H6NO3 -> NADP(+)_C21H28N7O17P3 + L-proline_C5H9NO2  (cytoplasm)
   Genes: YALI0B14399g

17. ornithine decarboxylase, EC 4.1.1.17
   H+_p+1 + ornithine_C5H13N2O2 -> carbon dioxide_CO2 + putrescine_C4H12N2  (cytoplasm)
   Genes: YALI0B11330g

18. pyrroline-5-carboxylate reductase, EC 1.5.1.2
   2 H+_p+1 + NADPH_C21H30N7O17P3 + 1-pyrroline-5-carboxylate_C5H6NO2 -> NADP(+)_C21H28N7O17P3 + L-proline_C5H9NO2  (cytoplasm)
   Genes: YALI0B14399g

19. L-Glutamate 5-semialdehyde:NAD+ oxidoreductase, EC 1.5.1.12
   H2O_H2O + NAD_C21H27N7O14P2 + L-glutamic 5-semialdehyde_C5H9NO3 <-> H+_p+1 + L-glutamate_C5H9NO4 + NADH_C21H29N7O14P2  (cytoplasm)
   Genes: YALI0B09647g

20. argininosuccinate lyase, EC 4.3.2.1
   (N(omega)-L-arginino)succinic acid_C10H18N4O6 <-> fumarate_C4H4O4 + L-arginine_C6H14N4O2  (cytoplasm)
   Genes: YALI0D26367g

21. arginase, EC 3.5.3.1
   H2O_H2O + L-arginine_C6H14N4O2 -> urea_CH4N2O + ornithine_C5H13N2O2  (cytoplasm)
   Genes: YALI0E07535g

22. urea carboxylase, EC 6.3.4.6
   ATP_C10H16N5O13P3 + bicarbonate_CHO3 + urea_CH4N2O -> H+_p+1 + phosphate_H3O4P + ADP_C10H15N5O10P2 + urea-1-carboxylic acid_C2H3N2O3  (cytoplasm)
   Genes: YALI0B14619g or YALI0E07271g or YALI0E35156g

23. ornithine carbamoyltransferase, EC 2.1.3.3
   ornithine_C5H13N2O2 + carbamoyl phosphate_CH4NO5P -> H+_p+1 + phosphate_H3O4P + L-citrulline_C6H13N3O3  (cytoplasm)
   Genes: YALI0D14894g

24. ornithine transaminase, EC 2.6.1.13
   2-oxoglutarate_C5H6O5 + ornithine_C5H13N2O2 -> L-glutamate_C5H9NO4 + L-glutamic 5-semialdehyde_C5H9NO3  (cytoplasm)
   Genes: YALI0C04433g

25. amidase, EC 3.5.1.4
   H2O_H2O + 4-guanidinobutanamide_C5H12N4O -> ammonium_H3N + 4-guanidinobutanoic acid_C5H11N3O2  (cytoplasm)
   Genes: YALI0F23441g

26. L-erythro-4-hydroxyglutamate:2-oxoglutarate aminotransferase, EC 2.6.1.23
   2-oxoglutarate_C5H6O5 + erythro-4-hydroxy-L-glutamic acid_C5H9NO5 -> L-glutamate_C5H9NO4 + 4-hydroxy-2-oxoglutarate_C5H4O6  (peroxisome)
   Genes: YALI0B02178g or YALI0F29337g

27. proline oxidase (NAD), EC 1.5.99.8
   FAD_C27H33N9O15P2 + L-proline_C5H9NO2 -> 1-pyrroline-5-carboxylate_C5H6NO2 + FADH2_C27H35N9O15P2  (mitochondrion)
   Genes: YALI0B09625g

28. spermine synthase, EC 2.5.1.16
   S-adenosylmethioninamine_C14H23N6O3S + spermidine_C7H19N3 -> H+_p+1 + 5'-S-methyl-5'-thioadenosine_C11H15N5O3S + spermine_C10H26N4  (cytoplasm)
   Genes: YALI0E04763g or YALI0E33143g